Ortholog: D-erythronate 2-dehydrogenase
KEGG ortholog K22025
Symbol: denD
EC: 1.1.1.410

Functional classification
  KEGG Orthology (KO) > Not Included in Pathway or Brite > Unclassified: metabolism > Enzymes with EC numbers
  Enzymes > 1. Oxidoreductases > 1.1  Acting on the CH-OH group of donors > 1.1.1  With NAD+ or NADP+ as acceptor > 1.1.1.410  D-erythronate 2-dehydrogenase

Cross-references
  COG: COG0451

References
  Zhang X et al. Assignment of function to a domain of unknown function: DUF1537 is a new kinase family in catabolic pathways for acid sugars. Proc Natl Acad Sci U S A 113:E4161-9 (2016) doi:10.1073/pnas.1605546113
